Reaction: Phosphatidylethanolamine(18:0/18:3(9Z,12Z,15Z)) + H2O = (9Z,12Z,15Z)-octadecatrienoate + 1-octadecanoyl-sn-glycero-3-phosphoethanolamine
Not balanced or not checked.
Compounds:
- Phosphatidylethanolamine(18:0/18:3(9Z,12Z,15Z)) (MNXM1093870; biggM:pe180183n3)
- H2O (WATER; mnx:WATER), H2O, charge 0, SMILES [H]O[H]
- (9Z,12Z,15Z)-octadecatrienoate (MNXM1108303; chebi:32387), C18H29O2, charge -1, SMILES CC/C=C\C/C=C\C/C=C\CCCCCCCC(=O)[O-]
- 1-octadecanoyl-sn-glycero-3-phosphoethanolamine (MNXM722840; chebi:75036), C23H48NO7P, charge 0, SMILES CCCCCCCCCCCCCCCCCC(=O)OC[C@@H](O)COP(=O)([O-])OCC[NH3+]

The same reaction in each source database:
- BiGG: H+ + Alpha-Linolenic acid, C18:3, n-3 + 1-Acyl-sn-glycero-3-phosphoethanolamine (n-C18:0) = H2O H2O + Phosphatidylethanolamine(18:0/18:3(9Z,12Z,15Z))

Names: Phospholipase A2 (18:0/18:3(9Z,12Z,15Z)) (phosphatidylethanolamine)

Source identifiers: BiGG PLA2PE_STC_ALNA_c
MetaNetX MNXR161018
